Salb-GEM: Glycolysis / Gluconeogenesis
Organism: Streptomyces albus J1074
26 reactions and 48 genes.
The model file names no subsystems; reactions are grouped by the subsystem or pathway that their identifiers have in BiGG, VMH, KEGG or MetaCyc, so a group may be only a fragment of its pathway.

1. 6-phospho-beta-glucosidase, EC 3.2.1.86
   H2O + Salicin 6-phosphate => 2-(Hydroxymethyl)phenol + D-Glucose 6-phosphate  (cytoplasm)
   Genes: XNR_4287 or XNR_4398
   Note: Included by getModelFromHomology

2. glucose-6-phosphate isomerase, EC 5.3.1.9
   D-Glucose 6-phosphate <=> D-Fructose 6-phosphate  (cytoplasm)
   Genes: XNR_4924
   Note: Included by getModelFromHomology

3. phosphofructokinase, EC 2.7.1.11
   ATP + D-Fructose 6-phosphate => ADP + D-Fructose 1,6-bisphosphate + H+  (cytoplasm)
   Genes: XNR_1407 or XNR_5592
   Note: Included by getModelFromHomology

4. fructose-bisphosphate aldolase, EC 4.1.2.13
   D-Fructose 1,6-bisphosphate <=> Dihydroxyacetone phosphate + Glyceraldehyde 3-phosphate  (cytoplasm)
   Genes: XNR_2411 or XNR_3195
   Note: Included by getModelFromHomology

5. triose-phosphate isomerase, EC 5.3.1.1
   Dihydroxyacetone phosphate <=> Glyceraldehyde 3-phosphate  (cytoplasm)
   Genes: XNR_4921
   Note: Included by getModelFromHomology

6. glyceraldehyde-3-phosphate dehydrogenase, EC 1.2.1.12
   Glyceraldehyde 3-phosphate + NAD+ + Phosphate <=> 3-Phospho-D-glyceroyl phosphate + H+ + NADH  (cytoplasm)
   Genes: XNR_0959 or XNR_3771 or XNR_4919
   Note: Included by getModelFromHomology

7. phosphoglycerate kinase, EC 2.7.2.3
   3-Phospho-D-glycerate + ATP <=> 3-Phospho-D-glyceroyl phosphate + ADP  (cytoplasm)
   Genes: XNR_4920
   Note: Included by getModelFromHomology

8. fructose-bisphosphatase, EC 3.1.3.11
   D-Fructose 1,6-bisphosphate + H2O => D-Fructose 6-phosphate + Phosphate  (cytoplasm)
   Genes: XNR_4139
   Note: Included by getModelFromHomology

9. alcohol dehydrogenase (ethanol, NADP), EC 1.1.1.71
   Ethanol + NADP+ <=> Acetaldehyde + H+ + NADPH  (cytoplasm)
   Genes: XNR_4034
   Note: Included by getModelFromHomology

10. enolase, EC 4.2.1.11
   D-Glycerate 2-phosphate <=> H2O + Phosphoenolpyruvate  (cytoplasm)
   Genes: XNR_2005 or XNR_2219
   Note: Included by getModelFromHomology

11. phosphoenolpyruvate carboxykinase (GTP), EC 4.1.1.32
   GTP + Oxaloacetate <=> CO2 + GDP + Phosphoenolpyruvate  (cytoplasm)
   Genes: XNR_4062
   Note: Included by getModelFromHomology

12. pyruvate kinase, EC 2.7.1.40
   ADP + H+ + Phosphoenolpyruvate => ATP + Pyruvate  (cytoplasm)
   Genes: XNR_1410 or XNR_4867
   Note: Included by getModelFromHomology

13. Pyruvate,water dikinase, EC 2.7.9.2
   ATP + H2O + Pyruvate => AMP + 2 H+ + Phosphoenolpyruvate + Phosphate  (cytoplasm)
   Genes: XNR_4449
   Note: Included by getModelFromHomology

14. pyruvate:NAD+ 2-oxidoreductase (CoA-acetylating);, EC 1.2.4.1, 1.8.1.4, 2.3.1.12
   CoA + NAD+ + Pyruvate <=> Acetyl-CoA + CO2 + H+ + NADH  (cytoplasm)
   Genes: XNR_0604 or XNR_0605 or XNR_0839
   Note: Additional reactions based on new genes from KEGG

15. Aldose 1-epimerase, EC 5.1.3.3
   beta-D-glucose <=> D-Glucose  (cytoplasm)
   Genes: XNR_1676
   Note: Included by getModelFromHomology

16. glucokinase (D-glucose:ATP), EC 2.7.1.2
   ATP + D-Glucose => ADP + D-Glucose 6-phosphate + H+  (cytoplasm)
   Genes: XNR_0553 or XNR_4754 or XNR_0553 or XNR_4754 or XNR_0083 or (XNR_3293 and XNR_4146) or XNR_2406
   Note: Included by getModelFromHomology

17. Dihydrolipoamide dehydrogenase, EC 1.8.1.4
   Dihydrolipoylprotein + NAD+ => H+ + Lipoylprotein + NADH  (cytoplasm)
   Genes: XNR_0677 or XNR_4014 or XNR_4702 or XNR_5676
   Note: Included by getModelFromHomology

18. phosphoglycerate mutase, EC 5.4.2.11, 5.4.2.12
   D-Glycerate 2-phosphate <=> 3-Phospho-D-glycerate  (cytoplasm)
   Genes: XNR_3385 or XNR_4361
   Note: Included by getModelFromHomology

19. ATP:alpha-D-glucose 6-phosphotransferase, EC 2.7.1.1, 2.7.1.2
   ATP + alpha-D-Glucose <=> ADP + alpha-D-Glucose 6-phosphate  (cytoplasm)
   Genes: XNR_0395 or XNR_0776 or XNR_0903 or XNR_4447 or XNR_5546 or XNR_5604
   Note: Additional reactions based on new genes from KEGG

20. alpha-D-Glucose 6-phosphate ketol-isomerase, EC 5.3.1.9
   alpha-D-Glucose 6-phosphate <=> beta-D-Fructose 6-phosphate  (cytoplasm)
   Genes: XNR_4924
   Note: Included by getModelFromHomology

21. 1,4-alpha-glucan branching enzyme (glycogen -> bglycogen), EC 2.4.1.18
   Glycogen => branching glycogen  (cytoplasm)
   Genes: XNR_1397
   Note: Included by getModelFromHomology

22. glycogen phosphorylase, EC 2.4.1.1
   branching glycogen + Phosphate => D-Glucose 1-phosphate  (cytoplasm)
   Genes: XNR_1392
   Note: Included by getModelFromHomology

23. glucose-1-phosphate adenylyltransferase, EC 2.7.7.27
   ATP + D-Glucose 1-phosphate + H+ => Diphosphate + ADPglucose  (cytoplasm)
   Genes: XNR_5456
   Note: Included from gap-filling with RAVEN

24. glycogen synthase (ADPGlc), EC 2.4.1.21
   ADPglucose => ADP + Glycogen + H+  (cytoplasm)
   Genes: XNR_3380
   Note: Included from gap-filling with RAVEN

25. glycogen phosphorylase, EC 2.4.1.1
   Glycogen + Phosphate => D-Glucose 1-phosphate  (cytoplasm)
   Genes: XNR_1392
   Note: Included by getModelFromHomology

26. glycogen debranching enzyme (bglycogen -> glycogen), EC 2.4.1.18
   branching glycogen => Glycogen  (cytoplasm)
   Genes: XNR_0731 or XNR_1384
   Note: Included by getModelFromHomology